Pathway: L-isoleucine biosynthesis
Organism: Escherichia coli O7:K1 (strain IAI39 / ExPEC)

Class: Amino-acid biosynthesis

Sub-pathway: L-isoleucine from 2-oxobutanoate
Step 2 of 4: Ketol-acid reductoisomerase (NADP(+)), gene ilvC (ECIAI39_3012), UniProt B7NTG7, EC 1.1.1.86
  (2R)-2,3-dihydroxy-3-methylbutanoate + NADP(+) = (2S)-2-acetolactate + NADPH + H(+) [RHEA:22068]
  (2R,3R)-2,3-dihydroxy-3-methylpentanoate + NADP(+) = (S)-2-ethyl-2-hydroxy-3-oxobutanoate + NADPH + H(+) [RHEA:13493]
  Cofactors: Mg(2+)
  Function: Involved in the biosynthesis of branched-chain amino acids (BCAA). Catalyzes an alkyl-migration followed by a ketol-acid reduction of (S)-2-acetolactate (S2AL) to yield (R)-2,3-dihydroxy-isovalerate. In the isomerase reaction, S2AL is rearranged via a Mg-dependent methyl migration to produce 3-hydroxy-3-methyl-2-ketobutyrate (HMKB). In the reductase reaction, this 2-ketoacid undergoes a metal-dependent reduction by NADPH to yield (R)-2,3-dihydroxy-isovalerate.
  Evidence for the pathway: by sequence model
Step 3 of 4: Dihydroxy-acid dehydratase, gene ilvD (ECIAI39_3015), UniProt B7NU26, EC 4.2.1.9
  (2R)-2,3-dihydroxy-3-methylbutanoate => 3-methyl-2-oxobutanoate + H2O [RHEA:24809]
  (2R,3R)-2,3-dihydroxy-3-methylpentanoate => (S)-3-methyl-2-oxopentanoate + H2O [RHEA:27694]
  Cofactors: [2Fe-2S] cluster, Mg(2+)
  Function: Functions in the biosynthesis of branched-chain amino acids. Catalyzes the dehydration of (2R,3R)-2,3-dihydroxy-3-methylpentanoate (2,3-dihydroxy-3-methylvalerate) into 2-oxo-3-methylpentanoate (2-oxo-3-methylvalerate) and of (2R)-2,3-dihydroxy-3-methylbutanoate (2,3-dihydroxyisovalerate) into 2-oxo-3-methylbutanoate (2-oxoisovalerate), the penultimate precursor to L-isoleucine and L-valine, respectively.
  Evidence for the pathway: by sequence model
